Organism: Homo sapiens
Category: Metabolite Pathway / Drug Action

Description:
Cinnarizine is an anti-histaminic drug. H1-antihistamines interfere with the agonist action of histamine at the H1 receptor and are administered to attenuate inflammatory process in order to treat conditions such as allergic rhinitis, allergic conjunctivitis, and urticaria. H1-antihistamines act on H1 receptors in T-cells to inhibit the immune response, in blood vessels to constrict dilated blood vessels, and in smooth muscles of lungs and intestines to relax those muscles. Allergies causes blood vessel dilation which causes swelling (edema) and fluid leakage. Cinnarizine inhibits the H1 histamine receptor on blood vessel endothelial cells. This normally activates the Gq signalling cascade which activates phospholipase C which catalyzes the production of Inositol 1,4,5-trisphosphate (IP3) and Diacylglycerol (DAG). Because of the inhibition, IP3 doesn't activate the release of calcium from the sarcoplasmic reticulum, and DAG doesn't activate the release of calcium into the cytosol of the endothelial cell. This causes a low concentration of calcium in the cytosol, and it, therefore, cannot bind to calmodulin. Calcium bound calmodulin is required for the activation of the calmodulin-binding domain of nitric oxide synthase. The inhibition of nitric oxide synthesis prevents the activation of myosin light chain phosphatase. This causes an accumulation of myosin light chain-phosphate which causes the muscle to contract and the blood vessel to constrict, decreasing the swelling and fluid leakage from the blood vessels caused by allergens.

Proteins:
Nuclear factor NF-kappa-B p105 subunit (NFKB1, P19838); Inositol 1,4,5-trisphosphate receptor type 1 (ITPR1, Q14643); Protein kinase C alpha type (PRKCA, P17252); Voltage-dependent P/Q-type calcium channel subunit alpha-1A (CACNA1A, O00555); Voltage-dependent L-type calcium channel subunit beta-1 (CACNB1, Q02641); Voltage-dependent calcium channel subunit alpha-2/delta-2 (CACNA2D2, Q9NY47); Histamine H1 receptor (HRH1, P35367); Phospholipase

Genes in the diagram:
PRKCB, GNAQ, PLCB1

Compounds and other labels in the diagram:
Antigen; Calcium; Cinnarizine; diacylglycerol; Histamine; Inhibition; Inositol 1,4,5-trisphosphate; Phosphatidylinositol 4,5-bisphosphate; Protein

References:
PMID 22035879, PMID 7913608, PMID 2174351, PMID 29126136, PMID 11118617, PMID 10760467, PMID 9628581, PMID 7945203, PMID 7852357, PMID 7500840, PMID 11176968, PMID 10049321, PMID 8898206, PMID 1385409, PMID 1309651, PMID 7916667, PMID 9880589, PMID 10766861

Pathway: Cinnarizine H1-Antihistamine Immune Response Action Pathway (SMP0175077, PW176764)